Ras Signaling Pathway
Overcoming Resistance to Drugs Targeting KRASG12C Mutation. Delong Jiao, et al. Innovation (N Y). ;1(2):100035. PMC7491749, F1

In normal physiological conditions, the binding of receptor tyrosine kinases (RTKs) with growth factors activate SHC-GRB2-SOS1 complex, which induces the formation of active GTP-bound Ras proteins. Downstream signals of Ras GTP include the activation of MAPK/ERK and PI3K/AKT/mTORC1 signaling pathways, which promotes cell growth. GEF, guanine nucleotide exchange factor; GAP, GTPase-activating protein.

Candidate Homo sapiens genes, from OCR of the figure and alias matching: GAB1, GRB2, SOS1
